SynGO synapse annotation of Ncs1
Organism: Rattus norvegicus
Type: Gene Ontology causal activity model
Rationale: NCS-1 immunoreactivity at the Calyx of Held synapse. Figure 3a shows a prominent immunofluorescence signal for NCS-1 at the presynaptic compartment for calyx of Held synapses, that partially colocalizes with staining against the presynaptic marker Syntaxin (it is not mentioned which isoform). Figure 3b evaluates the antibody specificity (since a KO control is missing): Pretreatment of the NCS-1 antibody with recombinant NCS-1 leads to no NCS-1 immunofluorescence, but has no effect on the syntaxin signal. 30/5/2017 Pim: - Literal: " NCS-1 immunofluorescence signal (green, left) and syntaxin immunofluorescence signal (red, center) partially overlapped (yellow, right), indicating that NCS-1 is expressed in both the presynaptic and postsynaptic compartments.". Experimental description: Brainstem slices were prepared from Wister rats (14 - 18 days old) as described (1, 2).
Gene products: Ncs1

Annotated activities:
1. activity of Ncs1 [PMID 11910115]
   occurs in: presynaptic cytosol (part of calyx of Held) [PMID 11910115]